Bank1 (MGI:MGI:2442120)
Organism: Mus musculus
Type: Gene Ontology causal activity model

Annotated activities:
- Bank1 acts causally upstream of or within negative regulation of interleukin-6 production [mutant phenotype: PMID 24227780]
- Bank1 acts causally upstream of or within negative regulation of translational initiation (input Il6) [mutant phenotype: PMID 24227780]
- Bank1 acts causally upstream of or within response to bacterium [expression pattern: PMID 23012479]
- Bank1 acts causally upstream of or within negative regulation of phosphatidylinositol 3-kinase/protein kinase B signal transduction [genetic interaction: PMID 16546095]
- Bank1 acts causally upstream of or within positive regulation of MAPK cascade [mutant phenotype: PMID 24227780]
- Bank1 acts causally upstream of or within negative regulation of B cell activation [genetic interaction: PMID 16546095]